EC 2.3.2.2: gamma-glutamyltransferase

Other names: gamma-glutamyltranspeptidase; gamma-glutamyl transpeptidase; glutamyl transpeptidase
Class: Transferases (EC 2.-.-.-) > Acyltransferases (EC 2.3.-.-) > Aminoacyltransferases (EC 2.3.2.-)
Reaction catalysed:
- an N-terminal (5-L-glutamyl)-[peptide] + an alpha-amino acid = 5-L-glutamyl amino acid + an N-terminal L-alpha-aminoacyl-[peptide]
Rhea reactions: an N-terminal (5-L-glutamyl)-[peptide] + an alpha-amino acid = 5-L-glutamyl amino acid + an N-terminal L-alpha-aminoacyl-[peptide] (RHEA:23904)
Comments:
- The mammlian enzyme is part of the cell antioxidant defense mechanism.
- It initiates extracellular glutathione (GSH) breakdown, provides cells with a local cysteine supply and contributes to maintain intracelular GSH levels.
- The protein also has EC 3.4.19.13 activity.
- The enzyme consists of two chains that are created by the proteolytic cleavage of a single precursor polypeptide.
- The N-terminal L-threonine of the C-terminal subunit functions as the active site for both the cleavage and the hydrolysis reactions.
Pathways recorded on its proteins:
- Sulfur metabolism; glutathione metabolism (30)
- Lipid metabolism; leukotriene D4 biosynthesis (7)
- Secondary metabolite biosynthesis (1)
- Mycotoxin biosynthesis (1)

Swiss-Prot proteins (34 in 19 organisms):
- Arabidopsis thaliana (Mouse-ear cress): GGT1 (Q8VYW6), GGT2 (Q680I5), GGT3 (Q9M0G0)
- Aspergillus flavus (strain ATCC 200026 / FGSC A1120 / IAM 13836 / NRRL 3357 / JCM 12722 / SRRC 167): ustH (B8NM71)
- Bacillus subtilis (strain 168): ggt (P54422), ywrD (O05218)
- Bacillus subtilis subsp. natto: ggt (P63186)
- Bos taurus (Bovine): GGT6 (A7YWM1), GGT7 (Q0V8L2)
- Escherichia coli (strain K12): ggt (P18956)
- Homo sapiens (Human): GGT1 (P19440), GGT3P (A6NGU5), GGT5 (P36269), GGT6 (Q6P531), GGT7 (Q9UJ14)
- Mus musculus (Mouse): Ggt1 (Q60928), Ggt5 (Q9Z2A9), Ggt6 (Q6PDE7), Ggt7 (Q99JP7)
- Penicillium shearii (Eupenicillium shearii): kpbP (P9WEC7)
- Pseudomonas aeruginosa (strain ATCC 15692 / DSM 22644 / CIP 104116 / JCM 14847 / LMG 12228 / 1C / PRS 101 / PAO1): ggt (Q9I406)
- Pseudomonas sp. (strain A14): ggt (P36267)
- Pseudomonas sp. (strain SE83): acyI (P15557)
- Pseudomonas sp. (strain V22): acyI (Q05053)
- Rattus norvegicus (Rat): Ggt1 (P07314), Ggt5 (Q9QWE9), Ggt6 (Q6IE08), Ggt7 (Q99MZ4)
- Saccharomyces cerevisiae (strain ATCC 204508 / S288c) (Baker's yeast): ECM38 (Q05902)
- Schizosaccharomyces pombe (strain 972 / ATCC 24843) (Fission yeast): ggt1 (Q9US04), ggt2 (O14194)
- Sus scrofa (Pig): GGT1 (P20735)
- Synechocystis sp. (strain ATCC 27184 / PCC 6803 / Kazusa): ggt (P74181)
- Trichophyton mentagrophytes (strain ATCC MYA-4681 / CBS 112371) (Arthroderma benhamiae): ARB_02921 (D4B387)
